# TPP regulon

Organism: Idiomarina loihiensis L2TR
Source: RegPrecise 3
Regulator type: RNA regulatory element
Size: 10 genes in 2 operons
Method: comparative genomics reconstruction; positions are relative to the first gene's start codon

Regulated operons:
Operon omp_thi-ykoF-pnuT-PF01636
  Element: CCGCTTTACCAAGGG... at -149 (score 73.8)
  omp_thi (IL2358): predicted thiamin-specific outer membrane transporter, TonB-dependent
  ykoF (IL2357): Thiamin/hydroxymethyl pyrimidine-binding YkoF, putative
  pnuT (IL2356): Predicted thiamin transporter PnuT
  PF01636 (IL2355): Putative thiamine kinase, PnuT-associated, THI-regulated
Operon thiC-thiDE-thiF-thiS-thiG-thiH
  Element: GAATCTTGTCGGAGT... at -201 (score 83.4)
  thiC (IL0765): Thiamin biosynthesis protein ThiC
  thiDE (IL0766): Phosphomethylpyrimidine kinase (EC 2.7.4.7) / Thiamin-phosphate pyrophosphorylase (EC 2.5.1.3)
  thiF (IL0767): Sulfur carrier protein adenylyltransferase ThiF
  thiS (IL0768): Sulfur carrier protein ThiS
  thiG (IL0769): Thiazole biosynthesis protein ThiG
  thiH (IL0770): 2-iminoacetate synthase (EC 1.3.99.n2)

Regulator family: RF00059
Regulog: TPP - Alteromonadales
